microRNA: mmu-miR-3102-5p
Species: Mus musculus
Database: miRTarBase
Content: experimentally tested microRNA to target interactions; genes are those of the organism named

Weak evidence from HITS-CLIP, PMID 19536157 (2):
- Eogt (EGF domain specific O-linked N-acetylglucosamine transferase)
- Reps2 (RALBP1 associated Eps domain containing protein 2)

Weak evidence from HITS-CLIP, PMID 21258322 (31):
Dhx33 Zfp317 Neu3 Mrgpre Ankrd28 Zfp385c Elovl7 Rmi2 Cercam Spib Smad9 Rbm14 Ttll1 Bach2 Wipf2 Fnip2 Ly6e Sco1 Gmeb1 Gje1 B4galnt2 Fubp1 Galntl6 Cbln3 Siglece
Mxi1 Cybrd1 Rheb 2010315B03Rik Rrn3 Tmem263

Weak evidence from HITS-CLIP, PMID 23142080 (1):
- Usp2 (ubiquitin specific peptidase 2)

Weak evidence from HITS-CLIP, PMID 23597149 (9):
- Proser3 (proline and serine rich 3)
- Scd3 (stearoyl-coenzyme A desaturase 3)
- Saa4 (serum amyloid A 4)
- Ngfr (nerve growth factor receptor (TNFR superfamily, member 16))
- Clvs1 (clavesin 1)
- Dnase1l3 (deoxyribonuclease 1-like 3)
- Dnlz (DNL-type zinc finger)
- Cd2ap (CD2-associated protein)
- Sh2d2a (SH2 domain containing 2A)

Weak evidence from HITS-CLIP, PMID 25083871 (4):
Rfk, Vsnl1, Wars2, Zfp329
